Reaction: a brachyurin substrate + H2O = 2 H(+) + 2 C-terminal proteinogenic amino-acid residue
Mass and charge balanced.
Compounds:
- a brachyurin substrate (MNXM1089683; metacycM:Brachyurin-Substrates), C4H4N2O3*4, charge 0, SMILES [*]N[C@@H]([*])C(=O)N[C@@H]([*])C(=O)O[*]
- H2O (WATER; mnx:WATER), H2O, charge 0, SMILES [H]O[H]
- H(+) (MNXM1; mnx:PROTON), H, charge 1, SMILES [H+]
- C-terminal proteinogenic amino-acid residue (MNXM729060; chebi:90782), C2H2NO2*2, charge -1, SMILES [*]N[C@@H]([*])C(=O)[O-]

The same reaction in each source database:
- MetaCyc: a brachyurin substrate + H2O => 2 a peptide + 2 H+

Names: brachyurin
EC numbers: 3.4.21.32 (brachyurin)
Source identifiers: MetaCyc 3.4.21.32-RXN
MetaNetX MNXR115481
